dimethyl phosphate
Oryctolagus cuniculus, Comparative Toxicogenomics Database, MeSH C007477

Dimethyl phosphate results in decreased activity of protein:
- ACTA1 (PMID 37270087)

Effects on cell and tissue processes:
- dimethyl phosphate results in increased negative regulation of actin filament polymerization, in Muscle, Skeletal (PMID 37270087)
